A compound

Properties:
Formula: C20H28O2
Exact mass: 300.2089
Mol weight: 300.4351

Name of this compound: 17alpha-Methyl-17beta-hydroxyandrosta-4,6-dien-3-one
KEGG compound C15353
Also called: 17alpha-Methyl-6,7-dehydrotestosterone

Cross-references:
PubChem: 17396350
ChEBI: 79855
NIKKAJI: J543.812H
